Relations of Homo sapiens ZFYVE1 in Comparative Toxicogenomics Database, through Pathway Commons
Gene-to-gene relations here were derived automatically, often by joining two papers through a shared chemical. They need not mean that one gene acts on the other.

ZFYVE1 has its expression controlled by INS [PMID 28628672]; PIK3CA [PMID 20453058]; PPARA [PMID 19710929].
ZFYVE1 is affected by 17beta-estradiol [PMID 31614463]; 3-isobutyl-1-methyl-7H-xanthine [PMID 28628672]; 4,4'-sulfonyldiphenol [PMID 28628672]; Arsenic [PMID 25304211]; Enterolactone [PMID 19167446]; N(alpha)-methyl-L-tryptophan [PMID 31054353]; Resveratrol [PMID 23557933]; aflatoxin B1 [PMID 19770486, 21641981, 27153756]; all-trans-retinoic acid [PMID 23724009]; aristolochic acid A [PMID 33212167]; atrazine [PMID 22378314]; benzo[a]pyrene [PMID 27901495]; benzo[e]pyrene [PMID 30157460]; bisphenol A [PMID 28628672, 29275510, 30816183, 33221593, 33670352]; bisphenol F [PMID 28628672]; cisplatin [PMID 27392435]; cobalt dichloride [PMID 19320972, 24386269]; copper(II) sulfate [PMID 19549813]; coumestrol [PMID 19167446]; dexamethasone [PMID 28628672]; doxorubicin [PMID 29803840]; ethyl methanesulfonate [PMID 23649840]; formaldehyde [PMID 23649840]; hydrogen peroxide [PMID 20044591]; indometacin [PMID 28628672].
ZFYVE1 is affected by methapyrilene [PMID 30157460]; methyl methanesulfonate [PMID 23649840]; methylarsonous acid [PMID 23487506]; paracetamol [PMID 21420995, 22230336, 29067470]; pirinixic acid [PMID 19710929]; quercetin [PMID 21632981]; trichostatin A [PMID 28542535]; urethane [PMID 28818685]; valproic acid [PMID 37505509].